Pathway figure: The enzymes of bile acid synthesis
Paper: Lucky, times ten: A career in Texas science. David W. Russell. J Biol Chem. 2018 Dec 7;293(49):18804-18827. PMC6295738, F4
Possible Homo sapiens genes, matched automatically to the figure's text: AMACR, SCP2, BAAT

Caption: The enzymes of bile acid synthesis. The biosynthetic pathway from cholesterol to conjugated bile acids is shown. Individual enzymes are noted together with their symbols. Those marked with an asterisk were studied in the author's laboratory. The pathway is an explanatory convenience; with few exceptions, the order of reactions catalyzed and the flow of metabolites are not known.
